González-Domenech2012_MetabolicNetwork_iCG230 (BioModels MODEL1110130001): Purine and Pyrimidine Biosynthesis
Organism: Blattabacterium cuenoti
19 reactions and 15 genes.

- (S)-Dihydroorotate_C5H5N2O4 + Menaquinone 8_C51H72O2 -> Menaquinol 8_C51H74O2 + Orotate_C5H3N2O4 in the cytosol. dihydroorotic acid (menaquinone-8) (EC 1.3.3.1), encoded by BPLAN_127. PMID 19880743.
- Orotate_C5H3N2O4 + 5-Phospho-alpha-D-ribose 1-diphosphate_C5H8O14P3 -> Orotidine 5'-phosphate_C10H10N2O11P + Diphosphate_HO7P2 in the cytosol. orotate phosphoribosyltransferase (EC 2.4.2.10), encoded by BPLAN_128. PMID 19880743.
- H+_H + Orotidine 5'-phosphate_C10H10N2O11P -> CO2_CO2 + UMP_C9H11N2O9P in the cytosol. orotidine-5'-phosphate decarboxylase (EC 4.1.1.23), encoded by BPLAN_128. PMID 19880743.
- N6-(1,2-Dicarboxyethyl)-AMP_C14H14N5O11P -> AMP_C10H12N5O7P + Fumarate_C4H2O4 in the cytosol. adenylsuccinate lyase (EC 4.3.2.2), encoded by BPLAN_152. PMID 19880743.
- (S)-2-[5-Amino-1-(5-phospho-D-ribosyl)imidazole-4-carboxamido]succinate_C13H15N4O12P -> 5-Amino-1-(5-Phospho-D-ribosyl)imidazole-4-carboxamide + Fumarate_C4H2O4 in the cytosol. adenylosuccinate lyase (EC 4.3.2.2), encoded by BPLAN_152. PMID 19880743.
- 10-Formyltetrahydrofolate + 5-Amino-1-(5-Phospho-D-ribosyl)imidazole-4-carboxamide -> 5-Formamido-1-(5-phospho-D-ribosyl)imidazole-4-carboxamide + 5,6,7,8-Tetrahydrofolate in the cytosol. phosphoribosylaminoimidazolecarboxamide formyltransferase (EC 2.1.2.3), encoded by BPLAN_159. PMID 19880743.
- 5-Formamido-1-(5-phospho-D-ribosyl)imidazole-4-carboxamide -> H2O_H2O + IMP_C10H11N4O8P in the cytosol. IMP cyclohydrolase (EC 3.5.4.10), encoded by BPLAN_159. PMID 19880743.
- ATP_C10H12N5O13P3 + L-Glutamine_C5H10N2O3 + H2O_H2O + UTP_C9H11N2O15P3 -> ADP_C10H12N5O10P2 + CTP_C9H12N3O14P3 + L-Glutamate_C5H8NO4 + 2 H+_H + Phosphate_HO4P in the cytosol. CTP synthase (glutamine) (EC 6.3.4.2), encoded by BPLAN_417. PMID 19880743.
- L-Glutamine_C5H10N2O3 + H2O_H2O + 5-Phospho-alpha-D-ribose 1-diphosphate_C5H8O14P3 -> L-Glutamate_C5H8NO4 + Diphosphate_HO7P2 + 5-Phospho-beta-D-ribosylamine in the cytosol. glutamine phosphoribosyldiphosphate amidotransferase (EC 2.4.2.14), encoded by BPLAN_156. PMID 19880743.
- ATP_C10H12N5O13P3 + Glycine_C2H5NO2 + 5-Phospho-beta-D-ribosylamine -> ADP_C10H12N5O10P2 + N1-(5-Phospho-D-ribosyl)glycinamide_C7H14N2O8P + H+_H + Phosphate_HO4P in the cytosol. phosphoribosylglycinamide synthase (EC 6.3.4.13), encoded by BPLAN_160. PMID 19880743.
- 10-Formyltetrahydrofolate + N1-(5-Phospho-D-ribosyl)glycinamide_C7H14N2O8P -> N2-Formyl-N1-(5-phospho-D-ribosyl)glycinamide_C8H13N2O9P + H+_H + 5,6,7,8-Tetrahydrofolate in the cytosol. phosphoribosylglycinamide formyltransferase (EC 2.1.2.2), encoded by BPLAN_158. PMID 19880743.
- ATP_C10H12N5O13P3 + N2-Formyl-N1-(5-phospho-D-ribosyl)glycinamide_C8H13N2O9P + L-Glutamine_C5H10N2O3 + H2O_H2O -> ADP_C10H12N5O10P2 + 2-(Formamido)-N1-(5-phospho-D-ribosyl)acetamidine + L-Glutamate_C5H8NO4 + H+_H + Phosphate_HO4P in the cytosol. phosphoribosylformylglycinamidine synthase (EC 6.3.5.3), encoded by BPLAN_153. PMID 19880743.
- ATP_C10H12N5O13P3 + 2-(Formamido)-N1-(5-phospho-D-ribosyl)acetamidine -> ADP_C10H12N5O10P2 + 5-amino-1-(5-phospho-D-ribosyl)imidazole + 2 H+_H + Phosphate_HO4P in the cytosol. phosphoribosylaminoimidazole synthase (EC 6.3.3.1), encoded by BPLAN_157. PMID 19880743.
- 5-amino-1-(5-phospho-D-ribosyl)imidazole + ATP_C10H12N5O13P3 + Bicarbonate_CHO3 -> 5-phosphoribosyl-5-carboxyaminoimidazole + ADP_C10H12N5O10P2 + H+_H + Phosphate_HO4P in the cytosol. phosphoribosylaminoimidazole carboxylase (EC 6.3.4.18), no gene assigned.
- 5-phosphoribosyl-5-carboxyaminoimidazole -> 5-amino-1-(5-phospho-D-ribosyl)imidazole-4-carboxylate in the cytosol. phosphoribosylaminoimidazole carboxylase (mutase rxn) (EC 5.4.99.18), encoded by BPLAN_154. PMID 19880743.
- 5-amino-1-(5-phospho-D-ribosyl)imidazole-4-carboxylate + L-Aspartate_C4H6NO4 + ATP_C10H12N5O13P3 -> (S)-2-[5-Amino-1-(5-phospho-D-ribosyl)imidazole-4-carboxamido]succinate_C13H15N4O12P + ADP_C10H12N5O10P2 + H+_H + Phosphate_HO4P in the cytosol. phosphoribosylaminoimidazolesuccinocarboxamide synthase (EC 6.3.2.6), encoded by BPLAN_155. PMID 19880743.
- ATP_C10H12N5O13P3 + L-Glutamine_C5H10N2O3 + H2O_H2O + Xanthosine 5'-phosphate_C10H11N4O9P -> AMP_C10H12N5O7P + L-Glutamate_C5H8NO4 + GMP_C10H12N5O8P + 2 H+_H + Diphosphate_HO7P2 in the cytosol. GMP synthase (EC 6.3.5.2), encoded by BPLAN_161. PMID 19880743.
- H2O_H2O + IMP_C10H11N4O8P + Nicotinamide adenine dinucleotide_C21H26N7O14P2 -> H+_H + Nicotinamide adenine dinucleotide - reduced_C21H27N7O14P2 + Xanthosine 5'-phosphate_C10H11N4O9P in the cytosol. IMP dehydrogenase (EC 1.1.1.205), encoded by BPLAN_474. PMID 19880743.
- L-Aspartate_C4H6NO4 + GTP_C10H12N5O14P3 + IMP_C10H11N4O8P -> N6-(1,2-Dicarboxyethyl)-AMP_C14H14N5O11P + GDP_C10H12N5O11P2 + 2 H+_H + Phosphate_HO4P in the cytosol. adenylosuccinate synthase (EC 6.3.4.4), encoded by BPLAN_151. PMID 19880743.

Genes: BPLAN_152, BPLAN_151, BPLAN_159, BPLAN_154, BPLAN_417, BPLAN_127, BPLAN_158, BPLAN_156, BPLAN_161, BPLAN_474, BPLAN_128, BPLAN_160, BPLAN_157, BPLAN_155, BPLAN_153